Text mining of the figure suggests these Homo sapiens genes: FAS, CASP8, CD86, GSDMD, STAT3, MCL1, NLRP3

Caption: c-FLIP plays distinct roles across innate immune cell subsets. c-FLIP is necessary for the differentiation of DCs from bone marrow progenitors, independently of caspase inhibition. It is expressed at low levels in steady-state DCs and increases during maturation; this rise sustains the survival of mature DCs in inflammatory environments, characterized by high levels of death-receptor stimulators, ROS, and other genotoxic stressors, despite the parallel increase in death receptor expression by mature DCs. c-FLIP also acts in DCs as a negative modulator of activation signals transmitted by innate receptors, such as TLR2 or TLR4, antagonizing p38 MAPK activation and the subsequent release of pro-inflammatory cytokines TNF-α, G-CSF, and IL-2, and down-modulating MHC class II, and co-stimulatory molecules CD80 and CD86. Further increases in cFLIPL levels during persistent inflammatory processes lead to caspase-8 cleavage and the induction of apoptosis as a feedback mechanism to terminate immune activation. c-FLIP is also indispensable for the survival of myeloid precursors and monocytes, and for their differentiation to macrophages. In both monocytes and macrophages, c-FLIP acts as a modulator of the intensity of the immune response, for example, by inhibiting pyroptosis. LPS stimulation of pattern recognition receptors (PRRs) induces the synthesis of pro-interleukin-1β (proIL-1β) and proIL-18, as well as of the NLRP3 inflammasome. In this process, active caspase-8 cleaves pro-IL-1β and pro-IL-18 into their active forms, and also cleaves GSDMD, resulting in the formation of membrane pores that facilitate the release of these pro-inflammatory cytokines, concurrent with cell death. In the presence of sufficiently high c-FLIP levels, caspase 8 action and, consequently, pyroptosis, are inhibited. c-FLIP expression following TLR-4 stimulation is rapidly induced in both monocytes and macrophages by TAK-1-mediated activation of downstream IκB kinase, thereby promoting the expression of NF-κB target genes. Notably, c-FLIP also partially inhibited pro-IL-1β expression. In several pathological conditions, c-FLIP has become a driver of the differentiation of immunosuppressive myeloid subsets that significantly inhibit T cell activation and closely resemble monocytic-myeloid-derived suppressor cells (M-MDSCs). The major drivers of M-MDSC differentiation and c-FLIP expression in myeloid cells are TNFR-2- and non-canonical TRAIL signaling, which lead to the activation of NF-κB. The extrinsic apoptotic pathway inhibitor MCL-1, or the MCL-1-related protein A1, is required for TNF-mediated c-FLIP expression. c-FLIP confers M-MDSC resistance to TRAIL- and TNF-mediated apoptosis by inhibiting caspase-8, thereby favoring their accumulation, and drives the establishment of immunosuppression-associated features, including the expression of PD-L1, IDO1, IL-6, and TNF-α, as well as inflammatory cytokines. This action is exerted through activation of STAT3 signaling and, by promotion of nuclear translocation of p65 and p50, of canonical NF-kB signaling. Although c-FLIP is not directly required for granulopoiesis, it maintains neutrophil homeostasis by sustaining myelopoiesis, which counterbalances abnormal granulocytic expansion. c-FLIP acts in eosinophils as a molecular switch, converting TNF-α signaling from pro-apoptotic to pro-survival, thereby mediating the inhibition of downstream caspase-8 activation and stimulation of NF-κB signaling. In NK cells, elevated c-FLIP levels diminish NK cell-mediated cytotoxicity triggered by stimulation of their activation receptors. Currently, c-FLIP plays a dominant role in inhibiting FasR-mediated apoptosis and activation-induced cell death (AICD), thereby influencing overall immune homeostasis
Paper: c-FLIP as a master regulator of immune homeostasis and disease mechanisms. Eliana Urbini, et al. Cell Death Dis. 2026 Dec;17(1). PMC13233873, F4
Pathway figure: C-FLIP in innate immunity
